AMP biosynthesis via salvage pathway in Renibacterium salmoninarum (strain ATCC 33209 / DSM 20767 / JCM 11484 / NBRC 15589 / NCIMB 2235)

Class: Purine metabolism

Sub-pathway: AMP from ADP
Step 1 of 1: Adenylate kinase, gene adk (RSal33209_2143), UniProt A9WST7, EC 2.7.4.3
  AMP + ATP = 2 ADP [RHEA:12973]
  Location: Cytoplasm
  Evidence for the pathway: by sequence model

Sub-pathway: AMP from adenine
Step 1 of 1: Adenine phosphoribosyltransferase, gene apt (RSal33209_0800), UniProt A9WQH7, EC 2.4.2.7
  AMP + diphosphate = 5-phospho-alpha-D-ribose 1-diphosphate + adenine [RHEA:16609]
  Location: Cytoplasm
  Function: Catalyzes a salvage reaction resulting in the formation of AMP, that is energically less costly than de novo synthesis.
  Evidence for the pathway: by sequence model
